SF3B2 (Homo sapiens): relations recorded in PhosphoSitePlus

SF3B2 has its phosphorylation controlled by SRC [PMID 18698806, 21983960].